Biosynthesis of orcinol, orsellinic acid in Fusarium graminearum PH-1

Organism: Fusarium graminearum PH-1 (NCBI taxon 229533)
Biosynthetic class: PKS
Locus: CM000575.1, positions 5522657-5554323. Evidence linking the locus to the compound: Knock-out studies; Gene expression correlated with compound production
Annotation: completeness unknown, quality questionable.

Compounds
orcinol: SMILES CC1=CC(O)=CC(O)=C1; database ids npatlas:NPA032537
orsellinic acid: SMILES CC1=CC(=CC(=C1C(=O)O)O)O; database ids npatlas:NPA024876

Genes, in cluster order
FGSG_03966 (ESU09197.1; 700 aa, - strand): hypothetical protein
FGSG_03965 (ESU09198.1; 336 aa, - strand): hypothetical protein
FGSG_03964 (ESU09199.1; 2029 aa, - strand): hypothetical protein. predicted role: biosynthetic; domain order SAT - PKS_KS(Iterative-KS) - PKS_AT - PT - PP-binding - Thioesterase
FGSG_03963 (ESU09200.1; 571 aa, + strand): hypothetical protein. predicted role: biosynthetic, additional
FGSG_03962 (ESU09201.1; 397 aa, + strand): hypothetical protein
FGSG_12341 (ESU09202.1; 589 aa, + strand): hypothetical protein. predicted role: biosynthetic, additional
FGSG_12342 (ESU09203.1; 573 aa, + strand): hypothetical protein. predicted role: biosynthetic, additional; domains p450
FGSG_03960 (ESU09204.1; 170 aa, + strand): hypothetical protein
FGSG_03959 (ESU09205.1; 227 aa, + strand): hypothetical protein

References: PMID 25011010